# ZSCAN1 (zinc finger and SCAN domain containing 1)

Organism: Homo sapiens
Source: CollecTRI2
Regulator class: DNA-binding transcription factor
Content: signed links from curated resources and from text mining of abstracts (ExTRI2); counts in brackets are statements of an increase or a decrease

Repressed targets (1):
- WWTR1 (WW domain containing transcription regulator 1): ExTRI2; PMID 36923432
